Regulation of the transcriptional co-regulator Beta-catenin
Glycogen synthase kinase 3 (GSK3) in the heart: a point of integration in hypertrophic signalling and a therapeutic target? A critical analysis. P H Sugden, et al. Br J Pharmacol. 2008 Mar;153(Suppl 1):S137-S153. PMC2268064, F3

Regulation of the transcriptional co-regulator β-catenin. (a) Glycogen synthase kinase 3 (GSK3) participates in the regulation of the canonical Wnt pathway. In the absence of Wnt, a pool of GSK3 is present in a complex with axin and the adenomatous polyposis coli (APC) protein. In this complex, GSK3 is catalytically active and it phosphorylates previously ‘primed' β-catenin (that is, phosphorylated by casein kinase 1 on Ser45) at three further sites: Thr41, Ser37 and Ser33. This polyphospho-β-catenin is then degraded through the ubiquitin–proteasome system. When Wnts engage to the extracellular domain of their transmembrane receptors (Frizzled) and to the lipoprotein receptor-related protein (LRP) co-receptor, the axin–APC–GSK3 complex in association with the scaffold protein Dishevelled (Dsh) binds to the intracellular domains of Frizzled and LRP, and phosphorylations occur. GSK3 is now unable to phosphorylate β-catenin, which accumulates and enters the nucleus. Here, it displaces the co-repressor Groucho from its complex with T-cell-specific transcription factor/lymphoid enhancer binding factor 1 (TCF/LEF1), initiating gene expression. (b) It is suggested () that a similar scheme may operate when endothelin-1 (ET-1) binds to its receptor in cardiac myocytes (the ETA receptor seems to be the principal endothelin-1 receptor). This leads to phosphorylation and activation of protein kinase B/Akt (PKB/Akt) () which then phosphorylates and inhibits GSK3 promoting β-catenin accumulation. It is however unclear which pool(s) of GSK3 is/are involved in this particular phosphorylation of β-catenin.

Automatic matches of the figure's words to Homo sapiens gene names (unchecked): APC, CTNNB1, LEF1
